An enzyme

Reaction:
  ATP + 3-(methylsulfanyl)propanoate + CoA = AMP + diphosphate + 3-(methylsulfanyl)propanoyl-CoA

Reactions in KEGG:
  ATP + 3-(Methylthio)propanoate + CoA <=> AMP + Diphosphate + 3-(Methylthio)propanoyl-CoA (R10820)

Substrates:
  ATP; 3-(methylsulfanyl)propanoate; CoA

Products:
  AMP; diphosphate; 3-(methylsulfanyl)propanoyl-CoA

Pathways:
  Sulfur metabolism (map00920)
  Metabolic pathways (map01100)
  Microbial metabolism in diverse environments (map01120)

This enzyme is 3-(methylthio)propionate---CoA ligase.
EC 6.2.1.44
Class: Ligases > Forming carbon-sulfur bonds > Acid-thiol ligases
Systematic name: 3-(methylsulfanyl)propanoate:CoA ligase (AMP-forming)
Also called: DmdB; MMPA-CoA ligase; 3-(methylthio)propanoate---CoA ligase; methylmercaptopropionate-coenzyme A ligase; 3-methylmercaptopropionate-CoA ligase; 3-(methylthio)propanoate:CoA ligase (AMP-forming)

Comment:
  The enzyme is part of a dimethylsulfoniopropanoate demethylation pathway in the marine bacteria Ruegeria pomeroyi and Pelagibacter ubique. It also occurs in some nonmarine bacteria capable of metabolizing dimethylsulfoniopropionate (e.g. Burkholderia thailandensis, Pseudomonas aeruginosa, and Silicibacter lacuscaerulensis). It requires Mg2+ [2].

Orthologs:
  3-(methylthio)propionyl---CoA ligase (dmdB, K20034)

History:
  EC 6.2.1.44 created 2014, modified 2025

References:
  Reisch CR et al. Novel pathway for assimilation of dimethylsulphoniopropionate widespread in marine bacteria. Nature 473:208-11 (2011) PMID:21562561
  Bullock HA et al. Regulatory and functional diversity of methylmercaptopropionate coenzyme A ligases from the dimethylsulfoniopropionate demethylation pathway in Ruegeria pomeroyi DSS-3 and other proteobacteria. J Bacteriol 196:1275-85 (2014) PMID:24443527
